Organism: Homo sapiens
Source: DisGeNet, disease

Members (12):
1. ADD1, AGT, AGTR1, ATP1B1, CYP3A5, ECE1, GNB3, NOS2, NOS3, PTGIS, RGS5, SELE

Category: Essential Hypertension